Protein-Ser-or-Thr-phosphate (cpd36118) in ModelSEED biochemistry

formula C3H4NO5PR3, charge -1; SMILES *[NH2+][C@H](C(*)=O)C(*)OP(=O)([O-])[O-]

Synonyms: a [protein] (L-serine/L-threonine) phosphate

MetaCyc Protein-Ser-or-Thr-phosphate

Formed in:
- ATP + Protein-L-serine-or-L-threonine <=> ADP + H+ + Protein-Ser-or-Thr-phosphate (rxn48174, EC 2.7.11.1, 2.7.11.12)
Consumed in:
- H2O + Protein-Ser-or-Thr-phosphate <=> Phosphate + Protein-L-serine-or-L-threonine (rxn48155, EC 3.1.3.16)